Reaction Class (part 1 of 6)
KEGG BRITE hierarchy br08204

[1. Oxidoreductase reactions]
1.1 Acting on the CH-OH group of donors
  1.1.1 With NAD+ or NADP+ as acceptor
    1.1.1.1
      RC00050
      RC00087
      RC00088
      RC00099
      RC00116
      RC00170
      RC00649
      RC00955
      RC01734
      RC02273
    1.1.1.2
      RC00050
      RC00087
      RC00088
      RC00099
      RC00108
      RC00170
    1.1.1.3
      RC00087
    1.1.1.4
      RC00525
    1.1.1.6
      RC00029
      RC00117
      RC00670
    1.1.1.7
      RC00117
    1.1.1.8
      RC00029
    1.1.1.9
      RC00102
    1.1.1.10
      RC00102
    1.1.1.11
      RC00085
      RC00102
    1.1.1.12
      RC00102
    1.1.1.13
      RC00102
    1.1.1.14
      RC00085
      RC00102
    1.1.1.15
      RC00085
      RC00102
    1.1.1.16
      RC00102
    1.1.1.17
      RC00085
    1.1.1.18
      RC00182
    1.1.1.19
      RC00108
    1.1.1.20
      RC00099
    1.1.1.21
      RC00099
      RC00108
      RC00133
      RC00205
      RC00525
      RC00670
    1.1.1.22
      RC00291
    1.1.1.23
      RC00099
      RC00242
      RC00463
    1.1.1.24
      RC00154
      RC00206
    1.1.1.25
      RC00206
    1.1.1.26
      RC00031
      RC00042
    1.1.1.27
      RC00031
      RC00044
    1.1.1.28
      RC00044
    1.1.1.29
      RC00031
      RC00042
    1.1.1.30
      RC00117
    1.1.1.31
      RC00099
    1.1.1.34
      RC00004
      RC00644
    1.1.1.35
      RC00029
      RC00103
      RC00117
      RC00241
      RC00525
    1.1.1.36
      RC00103
      RC00117
    1.1.1.37
      RC00031
    1.1.1.38
      RC00040
      RC00105
    1.1.1.39
      RC00105
    1.1.1.40
      RC00040
      RC00105
    1.1.1.41
      RC00114
    1.1.1.42
      RC00001
      RC00084
      RC00114
      RC00626
      RC02801
    1.1.1.43
      RC00001
      RC00084
    1.1.1.44
      RC00001
      RC00539
    1.1.1.45
      RC00761
    1.1.1.46
      RC00187
    1.1.1.47
      RC00066
    1.1.1.48
      RC00066
      RC00161
    1.1.1.49
      RC00001
      RC00066
    1.1.1.50
      RC00144
    1.1.1.51
      RC00127
      RC00144
    1.1.1.52
      RC00144
    1.1.1.53
      RC00139
      RC00144
      RC01219
      RC01220
    1.1.1.54
      RC00649
    1.1.1.55
      RC00099
    1.1.1.56
      RC00102
    1.1.1.57
      RC00085
    1.1.1.58
      RC00085
    1.1.1.59
      RC00087
    1.1.1.60
      RC00099
    1.1.1.61
      RC00087
    1.1.1.62
      RC00127
      RC00261
    1.1.1.64
      RC00127
    1.1.1.65
      RC00116
    1.1.1.66
      RC00087
    1.1.1.67
      RC00085
    1.1.1.69
      RC00089
    1.1.1.71
      RC00050
      RC00088
    1.1.1.72
      RC00099
    1.1.1.73
      RC00087
    1.1.1.75
      RC00117
    1.1.1.76
      RC00525
    1.1.1.77
      RC00087
      RC00099
    1.1.1.78
      RC00670
    1.1.1.79
      RC00031
      RC00042
      RC00670
    1.1.1.80
      RC00545
    1.1.1.81
      RC00031
    1.1.1.82
      RC00031
    1.1.1.83
      RC00105
    1.1.1.84
      RC00469
    1.1.1.85
      RC00084
      RC00417
      RC00577
      RC03036
    1.1.1.86
      RC00726
      RC00836
      RC00837
      RC01726
    1.1.1.87
      RC00084
      RC00114
      RC00626
    1.1.1.88
      RC00004
      RC00644
    1.1.1.90
      RC00087
      RC00116
    1.1.1.91
      RC00116
    1.1.1.92
      RC00129
    1.1.1.93
      RC00084
    1.1.1.94
      RC00029
    1.1.1.95
      RC00031
    1.1.1.97
      RC00116
    1.1.1.98
      RC00031
    1.1.1.99
      RC00031
    1.1.1.100
      RC00029
      RC00103
      RC00117
    1.1.1.101
      RC00029
    1.1.1.102
      RC00089
    1.1.1.103
      RC00525
    1.1.1.105
      RC00649
    1.1.1.106
      RC00725
    1.1.1.107
      RC00585
    1.1.1.108
      RC00029
    1.1.1.110
      RC00031
    1.1.1.111
      RC00031
    1.1.1.112
      RC00234
    1.1.1.113
      RC00066
    1.1.1.114
      RC00099
    1.1.1.115
      RC00194
    1.1.1.116
      RC00187
    1.1.1.117
      RC00187
    1.1.1.118
      RC00066
    1.1.1.119
      RC00066
      RC00161
    1.1.1.120
      RC00066
      RC00161
    1.1.1.121
      RC00066
    1.1.1.122
      RC00066
      RC00161
    1.1.1.123
      RC00101
    1.1.1.124
      RC00089
      RC00401
    1.1.1.125
      RC00089
    1.1.1.126
      RC00099
    1.1.1.127
      RC00089
    1.1.1.129
      RC00089
    1.1.1.130
      RC00238
    1.1.1.131
      RC00108
    1.1.1.132
      RC00291
    1.1.1.133
      RC00182
    1.1.1.134
      RC00182
    1.1.1.135
      RC00182
    1.1.1.136
      RC00291
    1.1.1.137
      RC00089
    1.1.1.138
      RC00085
    1.1.1.140
      RC00085
    1.1.1.141
      RC00241
    1.1.1.142
      RC00182
    1.1.1.143
      RC00182
    1.1.1.144
      RC01033
    1.1.1.145
      RC00144
      RC00146
    1.1.1.146
      RC00154
      RC01491
    1.1.1.147
      RC00144
    1.1.1.148
      RC00127
    1.1.1.149
      RC00139
      RC00228
    1.1.1.150
      RC00087
    1.1.1.151
      RC00087
    1.1.1.152
      RC00144
    1.1.1.153
      RC00602
      RC00823
      RC02162
      RC03490
      RC03491
    1.1.1.154
      RC00169
    1.1.1.156
      RC00029
    1.1.1.157
      RC00029
      RC00117
    1.1.1.159
      RC00154
    1.1.1.160
      RC00234
    1.1.1.162
      RC00089
    1.1.1.163
      RC00144
    1.1.1.164
      RC00087
    1.1.1.165
      RC01039
    1.1.1.166
      RC00154
    1.1.1.167
      RC00820
    1.1.1.168
      RC00155
    1.1.1.169
      RC00726
    1.1.1.170
      RC01163
      RC01867
      RC03536
    1.1.1.172
      RC00031
    1.1.1.173
      RC00066
    1.1.1.174
      RC00154
      RC00897
    1.1.1.175
      RC00066
    1.1.1.176
      RC00127
    1.1.1.177
      RC00396
    1.1.1.178
      RC00525
    1.1.1.179
      RC00066
    1.1.1.181
      RC01111
    1.1.1.183
      RC00087
      RC00649
    1.1.1.184
      RC00154
      RC00205
      RC00823
      RC00955
      RC01491
    1.1.1.185
      RC00103
    1.1.1.186
      RC00291
    1.1.1.187
      RC00182
    1.1.1.188
      RC00154
    1.1.1.189
      RC00154
    1.1.1.190
      RC00087
    1.1.1.191
      RC00087
    1.1.1.192
      RC00087
    1.1.1.193
      RC00933
    1.1.1.194
      RC00649
    1.1.1.195
      RC00649
    1.1.1.196
      RC00241
    1.1.1.197
      RC00241
    1.1.1.198
      RC00127
    1.1.1.199
      RC02038
    1.1.1.200
      RC00108
    1.1.1.201
      RC00154
    1.1.1.202
      RC00087
    1.1.1.203
      RC00066
    1.1.1.205
      RC00143
      RC02207
    1.1.1.206
      RC00144
    1.1.1.207
      RC00154
    1.1.1.208
      RC00154
    1.1.1.209
      RC00144
    1.1.1.210
      RC00144
    1.1.1.211
      RC00029
      RC00103
    1.1.1.212
      RC00103
    1.1.1.213
      RC00144
      RC03491
    1.1.1.214
      RC00155
    1.1.1.215
      RC00084
    1.1.1.216
      RC00649
    1.1.1.217
      RC00525
    1.1.1.218
      RC00206
    1.1.1.219
      RC00235
    1.1.1.220
      RC00205
    1.1.1.221
      RC01150
    1.1.1.223
      RC00206
    1.1.1.224
      RC00108
    1.1.1.225
      RC00985
    1.1.1.226
      RC00144
    1.1.1.227
      RC00127
    1.1.1.228
      RC00850
    1.1.1.229
      RC01146
    1.1.1.230
      RC00127
    1.1.1.231
      RC00241
    1.1.1.232
      RC00241
    1.1.1.233
      RC00066
    1.1.1.234
      RC00234
    1.1.1.235
      RC00234
    1.1.1.236
      RC00144
    1.1.1.237
      RC00031
    1.1.1.238
      RC00127
    1.1.1.239
      RC00127
      RC00144
    1.1.1.240
      RC00194
    1.1.1.241
      RC00127
    1.1.1.243
      RC00850
    1.1.1.244
      RC00034
    1.1.1.245
      RC00144
    1.1.1.247
      RC00206
    1.1.1.248
      RC01202
    1.1.1.250
      RC00102
    1.1.1.251
      RC00085
    1.1.1.252
      RC00802
    1.1.1.254
      RC00029
    1.1.1.255
      RC00108
    1.1.1.256
      RC00273
    1.1.1.257
      RC00116
    1.1.1.258
      RC00087
    1.1.1.259
      RC00029
    1.1.1.260
      RC00117
    1.1.1.261
      RC00029
    1.1.1.262
      RC00089
      RC00675
      RC01475
    1.1.1.263
      RC00154
    1.1.1.264
      RC00089
    1.1.1.265
      RC00087
    1.1.1.266
      RC00182
    1.1.1.267
      RC01452
    1.1.1.268
      RC00117
    1.1.1.269
      RC00117
    1.1.1.270
      RC00144
      RC00154
      RC01867
    1.1.1.271
      RC00182
      RC01014
      RC01531
    1.1.1.272
      RC00501
    1.1.1.273
      RC00450
    1.1.1.274
      RC00089
    1.1.1.275
      RC00850
    1.1.1.276
      RC00099
      RC01634
      RC03319
    1.1.1.277
      RC00144
    1.1.1.278
      RC00144
    1.1.1.279
      RC00029
    1.1.1.280
      RC00029
    1.1.1.281
      RC00182
    1.1.1.282
      RC00154
      RC00206
    1.1.1.283
      RC00670
    1.1.1.284
      RC01715
    1.1.1.285
      RC00001
      RC00031
    1.1.1.286
      RC00084
      RC00114
      RC00626
    1.1.1.287
      RC00102
    1.1.1.288
      RC01620
    1.1.1.289
      RC00102
    1.1.1.290
      RC00084
    1.1.1.291
      RC00099
    1.1.1.292
      RC00154
    1.1.1.294
      RC00116
    1.1.1.295
      RC00127
    1.1.1.296
      RC00154
    1.1.1.297
      RC00127
    1.1.1.298
      RC00087
    1.1.1.299
      RC00031
    1.1.1.300
      RC00649
    1.1.1.301
      RC00089
    1.1.1.302
      RC00933
    1.1.1.303
      RC00205
    1.1.1.304
      RC00205
    1.1.1.305
      RC01812
    1.1.1.306
      RC00069
      RC01715
    1.1.1.307
      RC00133
    1.1.1.308
      RC00463
    1.1.1.309
      RC00087
    1.1.1.310
      RC00031
    1.1.1.311
      RC01377
    1.1.1.312
      RC00251
      RC00254
    1.1.1.313
      RC00087
    1.1.1.315
      RC00649
    1.1.1.316
      RC00066
      RC00161
      RC03286
    1.1.1.317
      RC00450
    1.1.1.318
      RC00020
      RC02844
    1.1.1.319
      RC00020
      RC02845
    1.1.1.320
      RC02730
    1.1.1.321
      RC02730
    1.1.1.322
      RC00985
    1.1.1.323
      RC00154
    1.1.1.324
      RC00649
      RC02346
      RC02561
    1.1.1.325
      RC00823
      RC02162
    1.1.1.326
      RC01202
    1.1.1.327
      RC00154
    1.1.1.328
      RC03053
    1.1.1.329
      RC00154
    1.1.1.330
      RC00029
    1.1.1.331
      RC03052
    1.1.1.332
      RC02561
    1.1.1.333
      RC00182
    1.1.1.334
      RC00154
    1.1.1.335
      RC00182
    1.1.1.336
      RC00291
    1.1.1.337
      RC00031
      RC00501
    1.1.1.338
      RC00031
    1.1.1.339
      RC00182
    1.1.1.340
      RC00154
    1.1.1.341
      RC00154
    1.1.1.342
      RC00154
    1.1.1.343
      RC00539
    1.1.1.344
      RC00182
    1.1.1.345
      RC00501
    1.1.1.346
      RC00089
    1.1.1.347
      RC00649
    1.1.1.348
      RC00235
    1.1.1.349
      RC01491
    1.1.1.350
      RC00169
    1.1.1.351
      RC00001
      RC00539
    1.1.1.352
      RC00117
    1.1.1.353
      RC03145
    1.1.1.354
      RC00649
    1.1.1.355
      RC00182
    1.1.1.356
      RC00154
    1.1.1.357
      RC00144
    1.1.1.358
      RC00155
    1.1.1.359
      RC00066
    1.1.1.360
      RC00066
    1.1.1.361
      RC00182
    1.1.1.362
      RC00234
    1.1.1.363
      RC00001
      RC00066
    1.1.1.364
      RC00182
    1.1.1.365
      RC00108
    1.1.1.366
      RC00089
    1.1.1.367
      RC00182
      RC01519
    1.1.1.368
      RC00850
    1.1.1.369
      RC00182
    1.1.1.370
      RC00182
    1.1.1.371
      RC00182
    1.1.1.372
      RC00099
    1.1.1.373
      RC00099
    1.1.1.374
      RC00182
    1.1.1.375
      RC00501
    1.1.1.376
      RC00161
      RC00187
    1.1.1.377
      RC00161
    1.1.1.378
      RC00161
    1.1.1.379
      RC00240
    1.1.1.380
      RC00085
    1.1.1.381
      RC00525
      RC00675
      RC03288
    1.1.1.382
      RC00836
    1.1.1.383
      RC00836
    1.1.1.384
      RC00897
    1.1.1.385
      RC00154
    1.1.1.386
      RC00241
    1.1.1.387
      RC00099
      RC01634
      RC03319
    1.1.1.388
      RC00066
    1.1.1.389
      RC00089
    1.1.1.390
      RC00066
    1.1.1.391
      RC00144
    1.1.1.392
      RC00144
    1.1.1.393
      RC00144
    1.1.1.394
      RC03369
      RC03370
      RC03371
    1.1.1.396
      RC01377
    1.1.1.397
      RC00084
    1.1.1.399
      RC00031
    1.1.1.400
      RC00725
    1.1.1.401
      RC00089
    1.1.1.402
      RC00089
    1.1.1.403
      RC00089
    1.1.1.404
      RC00061
    1.1.1.405
      RC00089
    1.1.1.406
      RC00089
    1.1.1.407
      RC00102
    1.1.1.408
      RC03485
    1.1.1.409
      RC03485
    1.1.1.413
      RC01220
    1.1.1.414
      RC00085
    1.1.1.415
      RC03498
    1.1.1.416
      RC00585
    1.1.1.417
      RC01163
    1.1.1.418
      RC01163
      RC03536
    1.1.1.419
      RC00066
    1.1.1.420
      RC00066
    1.1.1.422
      RC01681
    1.1.1.423
      RC01681
    1.1.1.426
      RC00182
    1.1.1.427
      RC00187
    1.1.1.428
      RC00031
    1.1.1.429
      RC01681
    1.1.1.430
      RC00133
    1.1.1.431
      RC00133
    1.1.1.432
      RC00450
    1.1.1.433
      RC00087
    1.1.1.434
      RC00089
    1.1.1.436
      RC00044
    1.1.1.439
      RC00893
    1.1.1.445
      RC00066
    1.1.1.-
      RC00004
      RC00029
      RC00031
      RC00085
      RC00087
      RC00089
      RC00103
      RC00108
      RC00114
      RC00116
      RC00117
      RC00127
      RC00133
      RC00144
      RC00154
      RC00182
      RC00234
      RC00235
      RC00240
      RC00241
      RC00261
      RC00291
      RC00450
      RC00525
      RC00545
      RC00649
      RC00671
      RC00739
      RC00897
      RC01014
      RC01334
      RC01377
      RC01516
      RC01531
      RC01812
      RC02077
      RC02342
      RC03021
  1.1.2 With a cytochrome as acceptor
    1.1.2.2
      RC00085
      RC00102
    1.1.2.3
      RC00044
    1.1.2.4
      RC00044
    1.1.2.5
      RC00044
    1.1.2.7
      RC00034
      RC00050
      RC00087
      RC00088
    1.1.2.8
      RC00087
      RC00088
      RC01039
    1.1.2.9
      RC00087
    1.1.2.10
      RC00034
    1.1.2.-
      RC00087
  1.1.3 With oxygen as acceptor
    1.1.3.2
      RC00044
    1.1.3.4
      RC00066
    1.1.3.5
      RC00066
    1.1.3.6
      RC00146
    1.1.3.7
      RC00116
    1.1.3.8
      RC00195
      RC00346
      RC00869
    1.1.3.9
      RC00194
      RC00450
    1.1.3.10
      RC00182
    1.1.3.11
      RC00101
    1.1.3.12
      RC00116
    1.1.3.13
      RC00034
      RC00050
    1.1.3.14
      RC00993
      RC02318
    1.1.3.15
      RC00042
      RC00501
    1.1.3.16
      RC00154
    1.1.3.17
      RC00080
      RC00087
      RC00651
    1.1.3.18
      RC00955
    1.1.3.19
      RC00768
    1.1.3.21
      RC00029
    1.1.3.23
      RC00080
      RC00087
      RC00651
    1.1.3.27
      RC00084
    1.1.3.28
      RC00291
      RC00450
      RC01453
    1.1.3.29
      RC00066
      RC00194
      RC00537
    1.1.3.37
      RC00195
    1.1.3.38
      RC00116
    1.1.3.39
      RC00291
      RC00450
      RC01453
    1.1.3.40
      RC00108
    1.1.3.41
      RC00099
      RC00108
      RC00133
    1.1.3.42
      RC00116
    1.1.3.43
      RC00450
    1.1.3.44
      RC00450
    1.1.3.45
      RC00154
    1.1.3.46
      RC00240
    1.1.3.47
      RC00116
      RC03289
      RC03290
      RC03291
    1.1.3.48
      RC03427
    1.1.3.49
      RC03421
    1.1.3.-
      RC00194
      RC00450
      RC00649
      RC01059
      RC01298
  1.1.5 With a quinone or similar compound as acceptor
    1.1.5.2
      RC00066
    1.1.5.3
      RC00029
    1.1.5.4
      RC00031
    1.1.5.5
      RC00088
    1.1.5.8
      RC00154
      RC00206
    1.1.5.9
      RC00066
    1.1.5.10
      RC00501
    1.1.5.11
      RC00087
    1.1.5.12
      RC00044
    1.1.5.13
      RC00031
    1.1.5.14
      RC00401
    1.1.5.15
      RC00044
  1.1.7 With an iron-sulfur protein as acceptor
    1.1.7.1
      RC00490
  1.1.9 With a copper protein as acceptor
    1.1.9.1
      RC00050
  1.1.98 With other, known, physiological acceptors
    1.1.98.2
      RC00066
    1.1.98.3
      RC00182
    1.1.98.5
      RC00955
    1.1.98.6
      RC00613
    1.1.98.7
      RC00099
    1.1.98.-
      RC00819
  1.1.99 With unknown physiological acceptors
    1.1.99.1
      RC00087
    1.1.99.2
      RC00031
    1.1.99.3
      RC00084
    1.1.99.4
      RC00089
    1.1.99.6
      RC00044
    1.1.99.7
      RC00044
    1.1.99.9
      RC00116
    1.1.99.12
      RC00101
    1.1.99.13
      RC00182
    1.1.99.14
      RC00042
    1.1.99.18
      RC00066
    1.1.99.20
      RC00050
    1.1.99.21
      RC00102
    1.1.99.22
      RC00029
    1.1.99.24
      RC00031
      RC00117
    1.1.99.26
      RC00144
    1.1.99.27
      RC00155
    1.1.99.28
      RC00085
    1.1.99.30
      RC00501
    1.1.99.31
      RC00240
    1.1.99.32
      RC02560
    1.1.99.35
      RC00066
    1.1.99.36
      RC00088
    1.1.99.37
      RC00034
    1.1.99.38
      RC00154
    1.1.99.39
      RC00031
    1.1.99.40
      RC00044
    1.1.99.41
      RC03499
    1.1.99.42
      RC00116
    1.1.99.-
      RC01107
  1.1.- Acting on the CH-OH group of donors
    1.1.-.-
      RC00031
      RC00087
      RC00089
      RC00154
      RC00725
      RC00850
      RC00873
      RC00891
      RC01033
      RC01129
      RC01220
      RC01360
      RC01681
      RC02093
      RC02647
1.2 Acting on the aldehyde or oxo group of donors
  1.2.1 With NAD+ or NADP+ as acceptor
    1.2.1.3
      RC00047
      RC00071
      RC00080
      RC00186
      RC00218
      RC00242
      RC00816
      RC01500
    1.2.1.4
      RC00047
      RC00071
      RC00080
    1.2.1.5
      RC00047
      RC00071
      RC00080
      RC00242
      RC01735
    1.2.1.7
      RC00075
    1.2.1.8
      RC00080
    1.2.1.9
      RC00242
    1.2.1.10
      RC00004
      RC00184
      RC01195
    1.2.1.11
      RC00684
    1.2.1.12
      RC00149
    1.2.1.13
      RC00149
    1.2.1.15
      RC00080
    1.2.1.16
      RC00080
    1.2.1.17
      RC00004
      RC00306
    1.2.1.18
      RC00004
      RC02723
    1.2.1.19
      RC00080
    1.2.1.20
      RC00080
    1.2.1.21
      RC00080
    1.2.1.22
      RC00104
      RC00242
    1.2.1.23
      RC00104
      RC00242
    1.2.1.24
      RC00080
    1.2.1.25
      RC00004
    1.2.1.26
      RC00080
    1.2.1.27
      RC00004
      RC02723
      RC02817
    1.2.1.28
      RC00075
    1.2.1.29
      RC00075
      RC00080
    1.2.1.30
      RC00075
    1.2.1.31
      RC00080
      RC00216
      RC00694
    1.2.1.32
      RC00218
    1.2.1.33
      RC00873
    1.2.1.36
      RC00218
    1.2.1.38
      RC00684
    1.2.1.39
      RC00080
    1.2.1.41
      RC00684
    1.2.1.42
      RC00004
      RC00184
    1.2.1.44
      RC00004
      RC00566
    1.2.1.46
      RC00188
    1.2.1.47
      RC00080
    1.2.1.48
      RC00080
    1.2.1.49
      RC00104
      RC00670
    1.2.1.50
      RC00004
      RC00184
    1.2.1.51
      RC00004
      RC02742
    1.2.1.53
      RC00080
    1.2.1.54
      RC00080
    1.2.1.57
      RC00004
      RC00184
    1.2.1.58
      RC00004
      RC02860
    1.2.1.59
      RC00149
    1.2.1.60
      RC00254
    1.2.1.61
      RC02451
    1.2.1.62
      RC00075
    1.2.1.63
      RC00080
    1.2.1.64
      RC00075
    1.2.1.65
      RC00075
    1.2.1.67
      RC00075
    1.2.1.68
      RC00218
    1.2.1.69
      RC00080
    1.2.1.70
      RC00055
      RC00149
    1.2.1.71
      RC00080
    1.2.1.72
      RC00242
    1.2.1.73
      RC00080
    1.2.1.74
      RC01563
    1.2.1.75
      RC00004
      RC00184
    1.2.1.76
      RC00004
      RC00184
    1.2.1.77
      RC00080
    1.2.1.78
      RC00075
    1.2.1.79
      RC00080
    1.2.1.80
      RC00039
      RC00184
    1.2.1.81
      RC00004
      RC00184
    1.2.1.82
      RC00254
    1.2.1.83
      RC00080
    1.2.1.84
      RC00004
    1.2.1.85
      RC00218
      RC00254
    1.2.1.86
      RC00218
    1.2.1.87
      RC00004
      RC00184
    1.2.1.88
      RC00080
      RC00216
      RC00242
      RC00255
    1.2.1.89
      RC00242
    1.2.1.90
      RC00242
    1.2.1.91
      RC00080
    1.2.1.92
      RC03292
    1.2.1.95
      RC00039
      RC00043
      RC00070
      RC00080
      RC00184
      RC02816
    1.2.1.96
      RC00075
    1.2.1.97
      RC00242
    1.2.1.98
      RC00873
    1.2.1.99
      RC00080
    1.2.1.100
      RC00075
    1.2.1.101
      RC00242
    1.2.1.102
      RC00075
    1.2.1.103
      RC00684
    1.2.1.104
      RC00004
      RC02742
    1.2.1.105
      RC00004
      RC02833
    1.2.1.106
      RC00684
    1.2.1.-
      RC00004
      RC00047
      RC00075
      RC00080
      RC00167
      RC00184
      RC00254
      RC00846
      RC01453
      RC01796
      RC02833
  1.2.2 With a cytochrome as acceptor
    1.2.2.1
      RC02796
  1.2.3 With oxygen as acceptor
    1.2.3.1
      RC00071
      RC00075
      RC00080
      RC00218
      RC00242
      RC01073
      RC01074
    1.2.3.3
      RC02745
    1.2.3.4
      RC02802
    1.2.3.5
      RC00305
    1.2.3.6
      RC00004
      RC02742
    1.2.3.7
      RC00080
    1.2.3.8
      RC00075
    1.2.3.9
      RC00075
    1.2.3.13
      RC00866
    1.2.3.14
      RC00218
    1.2.3.15
      RC00104
      RC03419
    1.2.3.-
      RC00075
      RC02818
  1.2.4 With a disulfide as acceptor
    1.2.4.1
      RC00027
      RC00627
      RC02744
      RC02882
    1.2.4.2
      RC00027
      RC00627
      RC02743
      RC02833
      RC02883
    1.2.4.4
      RC00027
      RC00627
      RC02743
      RC02833
      RC02856
      RC02883
      RC02949
      RC02953
    1.2.4.-
      RC00027
      RC00627
      RC00866
      RC02743
      RC02833
      RC02883
  1.2.5 With a quinone or similar compound as acceptor
    1.2.5.1
      RC00860
    1.2.5.2
      RC00047
      RC00071
      RC00186
    1.2.5.3
      RC02800
  1.2.7 With an iron-sulfur protein as acceptor
    1.2.7.1
      RC00004
      RC00250
      RC02742
      RC02833
    1.2.7.3
      RC00004
      RC02833
    1.2.7.4
      RC00004
      RC00250
      RC01144
      RC02800
    1.2.7.5
      RC00071
      RC00242
    1.2.7.6
      RC00242
    1.2.7.7
      RC00004
      RC02833
      RC02856
    1.2.7.8
      RC00004
    1.2.7.11
      RC00004
      RC02742
      RC02833
    1.2.7.12
      RC00197
      RC00323
  1.2.8 With a flavin or flavoprotein as acceptor
    1.2.8.1
      RC00004
      RC02742
    1.2.8.2
      RC00071
  1.2.98 With other, known, physiological acceptors
    1.2.98.1
      RC00034
      RC00188
  1.2.99 With unknown physiological acceptors
    1.2.99.6
      RC00047
      RC00071
    1.2.99.8
      RC00242
    1.2.99.10
      RC00254
    1.2.99.-
      RC00254
  1.2.- Acting on the aldehyde or oxo group of donors
    1.2.-.-
      RC00075
      RC00080
      RC01500
1.3 Acting on the CH-CH group of donors
  1.3.1 With NAD+ or NADP+ as acceptor
    1.3.1.1
      RC00072
      RC00123
    1.3.1.2
      RC00072
      RC00123
      RC02245
    1.3.1.3
      RC00145
    1.3.1.5
      RC00239
    1.3.1.6
      RC00045
    1.3.1.7
      RC00742
    1.3.1.8
      RC00052
    1.3.1.9
      RC00052
      RC00076
      RC00120
    1.3.1.10
      RC00052
      RC00076
      RC00120
    1.3.1.11
      RC00669
    1.3.1.12
      RC00125
    1.3.1.13
      RC00125
    1.3.1.14
      RC00051
    1.3.1.15
      RC00051
    1.3.1.16
      RC01019
    1.3.1.17
      RC02668
    1.3.1.18
      RC00891
    1.3.1.19
      RC00386
      RC00534
      RC01883
    1.3.1.20
      RC00386
      RC00891
      RC01491
    1.3.1.21
      RC00138
    1.3.1.22
      RC00145
    1.3.1.24
      RC01983
    1.3.1.25
      RC00271
      RC01326
    1.3.1.27
      RC00720
    1.3.1.28
      RC00534
    1.3.1.29
      RC00891
      RC02454
    1.3.1.31
      RC00582
      RC00669
    1.3.1.32
      RC00107
      RC01335
      RC01689
      RC02442
    1.3.1.33
      RC01008
    1.3.1.36
      RC01598
    1.3.1.38
      RC00052
    1.3.1.39
      RC00052
      RC00076
      RC00120
    1.3.1.40
      RC00935
    1.3.1.41
      RC02688
    1.3.1.42
      RC00921
    1.3.1.43
      RC00125
    1.3.1.44
      RC00076
    1.3.1.45
      RC00805
    1.3.1.46
      RC00805
    1.3.1.47
      RC00991
    1.3.1.48
      RC00241
      RC01944
    1.3.1.49
      RC00891
    1.3.1.51
      RC00805
    1.3.1.53
      RC00271
    1.3.1.54
      RC01280
    1.3.1.56
      RC00534
    1.3.1.57
      RC01325
    1.3.1.58
      RC00057
    1.3.1.60
      RC00891
    1.3.1.62
      RC00052
    1.3.1.64
      RC00386
    1.3.1.65
      RC00891
    1.3.1.66
      RC00534
    1.3.1.67
      RC00271
    1.3.1.68
      RC01327
    1.3.1.69
      RC00212
    1.3.1.70
      RC01441
    1.3.1.71
      RC00237
    1.3.1.72
      RC00522
    1.3.1.73
      RC01650
    1.3.1.75
      RC01376
    1.3.1.76
      RC01034
    1.3.1.77
      RC01553
    1.3.1.78
      RC00125
    1.3.1.79
      RC00125
    1.3.1.81
      RC01510
    1.3.1.82
      RC01912
    1.3.1.83
      RC01823
    1.3.1.84
      RC00095
    1.3.1.85
      RC02481
    1.3.1.86
      RC00076
    1.3.1.87
      RC00534
    1.3.1.92
      RC03045
    1.3.1.93
      RC00052
    1.3.1.95
      RC00095
    1.3.1.96
      RC00796
    1.3.1.97
      RC03077
    1.3.1.98
      RC02639
    1.3.1.100
      RC03527
    1.3.1.101
      RC03134
    1.3.1.103
      RC03176
    1.3.1.104
      RC00052
      RC00076
      RC00120
    1.3.1.105
      RC03224
    1.3.1.106
      RC01280
    1.3.1.107
      RC01204
    1.3.1.108
      RC01235
    1.3.1.109
      RC00076
    1.3.1.111
      RC01823
    1.3.1.112
      RC01553
    1.3.1.113
      RC03508
    1.3.1.114
      RC00145
      RC03496
    1.3.1.115
      RC00145
    1.3.1.116
      RC00145
    1.3.1.117
      RC01235
    1.3.1.118
      RC00052
      RC00120
    1.3.1.119
      RC00057
      RC00534
    1.3.1.120
      RC02035
    1.3.1.121
      RC03552
    1.3.1.125
      RC03601
    1.3.1.128
      RC03592
    1.3.1.130
      RC00669
    1.3.1.-
      RC00052
      RC00057
      RC00076
      RC00095
      RC00120
      RC00212
      RC00386
      RC00522
      RC00534
      RC00805
      RC01235
      RC01305
      RC01326
      RC01327
      RC01802
      RC01887
      RC02419
  1.3.2 With a cytochrome as acceptor
    1.3.2.3
      RC00092
      RC00195
    1.3.2.4
      RC00045
  1.3.3 With oxygen as acceptor
    1.3.3.3
      RC00884
    1.3.3.4
      RC00885
    1.3.3.5
      RC01983
    1.3.3.6
      RC00052
      RC00076
      RC00095
    1.3.3.7
      RC00072
    1.3.3.8
      RC00798
      RC01204
    1.3.3.10
      RC01328
    1.3.3.11
      RC01807
    1.3.3.12
      RC00195
    1.3.3.13
      RC03126
      RC03127
      RC03128
    1.3.3.14
      RC00921
    1.3.3.15
      RC00885
  1.3.4 With a disulfide as acceptor
    1.3.4.1
      RC00045
  1.3.5 With a quinone or related compound as acceptor
    1.3.5.1
      RC00045
    1.3.5.2
      RC00051
    1.3.5.3
      RC00885
    1.3.5.5
      RC01214
      RC03092
      RC03093
    1.3.5.6
      RC01214
      RC01959
  1.3.7 With an iron-sulfur protein as acceptor
    1.3.7.1
      RC02422
    1.3.7.2
      RC01474
    1.3.7.3
      RC01574
    1.3.7.4
      RC01574
    1.3.7.5
      RC01573
    1.3.7.6
      RC02553
    1.3.7.7
      RC01008
    1.3.7.8
      RC00002
      RC01839
    1.3.7.11
      RC03134
    1.3.7.12
      RC01474
    1.3.7.13
      RC01376
    1.3.7.14
      RC03464
    1.3.7.15
      RC01008
  1.3.8 With a flavin as acceptor
    1.3.8.1
      RC00052
      RC00068
      RC00076
      RC00095
      RC00120
      RC00148
    1.3.8.2
      RC01214
      RC02088
      RC02605
      RC02625
    1.3.8.3
      RC02037
    1.3.8.4
      RC00246
    1.3.8.5
      RC00052
      RC00068
      RC00148
    1.3.8.6
      RC00052
      RC00156
      RC00832
    1.3.8.7
      RC00052
      RC00068
      RC00076
      RC00148
      RC00246
    1.3.8.8
      RC00052
    1.3.8.9
      RC00052
    1.3.8.10
      RC00248
    1.3.8.11
      RC02035
    1.3.8.12
      RC02483
    1.3.8.13
      RC00052
    1.3.8.14
      RC03357
    1.3.8.15
      RC00669
    1.3.8.16
      RC02565
  1.3.98 With other, known, physiological acceptors
    1.3.98.1
      RC00051
    1.3.98.3
      RC00884
    1.3.98.4
      RC01925
      RC02461
    1.3.98.5
      RC00884
      RC03545
    1.3.98.6
      RC00884
    1.3.98.-
      RC01983
  1.3.99 With unknown physiological acceptors
    1.3.99.4
      RC00991
    1.3.99.5
      RC00145
    1.3.99.6
      RC00145
    1.3.99.8
      RC01856
    1.3.99.14
      RC00666
    1.3.99.16
      RC01281
    1.3.99.17
      RC00787
    1.3.99.18
      RC00046
    1.3.99.19
      RC00787
    1.3.99.23
      RC01835
    1.3.99.25
      RC01501
    1.3.99.26
      RC01214
      RC01959
    1.3.99.27
      RC02080
    1.3.99.28
      RC01214
      RC02088
      RC02605
    1.3.99.29
      RC01214
      RC02605
      RC02606
    1.3.99.30
      RC01214
      RC02605
      RC02613
    1.3.99.31
      RC01214
      RC02605
      RC02625
    1.3.99.32
      RC00052
    1.3.99.33
      RC00669
    1.3.99.37
      RC01970
    1.3.99.38
      RC00212
    1.3.99.39
      RC01901
      RC01965
    1.3.99.40
      RC02962
    1.3.99.41
      RC03363
    1.3.99.-
      RC00045
      RC00052
      RC00076
      RC00148
      RC00824
      RC00885
      RC01893
      RC01942
      RC01944
      RC02037
      RC02116
      RC03598
  1.3.- Acting on the CH-CH group of donors
    1.3.-.-
      RC00266
      RC01576
      RC01643
      RC01839
      RC02035
      RC02098
      RC02222
      RC02454
      RC02457
      RC03601
1.4 Acting on the CH-NH2 group of donors
  1.4.1 With NAD+ or NADP+ as acceptor
    1.4.1.1
      RC00008
      RC00018
      RC00025
    1.4.1.2
      RC00006
      RC00025
      RC02566
      RC02799
      RC03275
    1.4.1.3
      RC00006
      RC00025
      RC02799
    1.4.1.4
      RC00006
      RC00025
      RC02566
      RC02799
      RC03275
    1.4.1.5
      RC00025
    1.4.1.7
      RC00006
      RC00025
    1.4.1.8
      RC00025
      RC00036
    1.4.1.9
      RC00006
      RC00025
      RC00036
    1.4.1.10
      RC00018
      RC00025
    1.4.1.11
      RC00888
    1.4.1.12
      RC00025
      RC00249
      RC00790
    1.4.1.13
      RC00006
      RC00010
      RC02798
      RC02799
    1.4.1.14
      RC00006
      RC00010
      RC02798
      RC02799
    1.4.1.15
      RC00025
      RC00297
    1.4.1.16
      RC00006
    1.4.1.17
      RC00554
      RC00581
    1.4.1.18
      RC00062
      RC00353
      RC00694
    1.4.1.19
      RC00006
      RC00025
    1.4.1.20
      RC00006
      RC00025
    1.4.1.21
      RC00006
      RC02566
      RC03275
    1.4.1.23
      RC00036
    1.4.1.24
      RC02302
    1.4.1.25
      RC00006
    1.4.1.26
      RC00249
    1.4.1.27
      RC00022
      RC02834
    1.4.1.29
      RC02566
    1.4.1.-
      RC00006
      RC00062
      RC03488
  1.4.2 With a cytochrome as acceptor
    1.4.2.1
      RC00018
    1.4.2.3
      RC00225
      RC00807
    1.4.2.-
      RC00062
  1.4.3 With oxygen as acceptor
    1.4.3.1
      RC00006
      RC00025
    1.4.3.2
      RC00006
      RC00025
      RC00036
    1.4.3.3
      RC00006
      RC00008
      RC00018
      RC00025
      RC00135
    1.4.3.4
      RC00062
      RC00160
      RC00225
      RC00676
      RC00807
      RC00808
      RC01808
      RC02226
      RC02713
    1.4.3.5
      RC00048
      RC00116
    1.4.3.7
      RC00006
      RC00025
    1.4.3.8
      RC00062
    1.4.3.10
      RC00062
    1.4.3.11
      RC00006
      RC00025
    1.4.3.12
      RC00665
    1.4.3.14
      RC00006
    1.4.3.15
      RC00006
    1.4.3.16
      RC00006
      RC02566
    1.4.3.19
      RC00008
      RC00018
      RC00053
      RC00807
      RC01483
      RC01788
      RC03094
    1.4.3.20
      RC00062
    1.4.3.21
      RC00062
      RC00189
      RC00676
      RC01052
      RC01708
    1.4.3.22
      RC00062
    1.4.3.23
      RC02566
    1.4.3.25
      RC00006
    1.4.3.-
      RC00062
      RC02566
  1.4.4 With a disulfide as acceptor
    1.4.4.2
      RC00929
      RC02880
  1.4.5 With a quinone or other compound as acceptor
    1.4.5.1
      RC00006
      RC00025
  1.4.7 With an iron-sulfur protein as acceptor
    1.4.7.1
      RC00006
      RC00010
      RC02798
  1.4.9 With a copper protein as acceptor
    1.4.9.1
      RC00189
    1.4.9.2
      RC00062
  1.4.99 With unknown physiological acceptors
    1.4.99.2
      RC00062
    1.4.99.5
      RC02808
    1.4.99.6
      RC00006
      RC00025
      RC02566
      RC03275
  1.4.- Acting on the CH-NH2 group of donors
    1.4.-.-
      RC01760
      RC01838
      RC02679
1.5 Acting on the CH-NH group of donors
  1.5.1 With NAD+ or NADP+ as acceptor
    1.5.1.1
      RC00135
    1.5.1.2
      RC00054
      RC00083
    1.5.1.3
      RC00109
      RC00110
      RC00158
      RC03327
    1.5.1.5
      RC00202
    1.5.1.6
      RC00026
    1.5.1.7
      RC00217
      RC01532
    1.5.1.8
      RC00217
      RC01532
    1.5.1.9
      RC00215
      RC00225
    1.5.1.10
      RC00215
      RC00225
    1.5.1.11
      RC00283
      RC00581
    1.5.1.15
      RC00202
    1.5.1.16
      RC00283
      RC00581
    1.5.1.17
      RC00283
      RC00581
    1.5.1.18
      RC00964
    1.5.1.19
      RC00283
      RC01532
    1.5.1.20
      RC00081
    1.5.1.21
      RC00135
    1.5.1.22
      RC00217
      RC00581
    1.5.1.23
      RC00217
      RC00581
    1.5.1.24
      RC00217
      RC00581
    1.5.1.25
      RC00135
    1.5.1.26
      RC00217
      RC00581
    1.5.1.27
      RC01200
    1.5.1.28
      RC00283
      RC00581
    1.5.1.30
      RC00126
    1.5.1.31
      RC00798
    1.5.1.32
      RC01593
    1.5.1.33
      RC00158
      RC00601
      RC03327
    1.5.1.34
      RC00023
    1.5.1.36
      RC00126
    1.5.1.37
      RC00126
    1.5.1.38
      RC00126
    1.5.1.39
      RC00126
    1.5.1.40
      RC02628
    1.5.1.41
      RC00126
    1.5.1.42
      RC00126
    1.5.1.43
      RC00053
      RC00225
    1.5.1.44
      RC03068
    1.5.1.45
      RC00126
    1.5.1.46
      RC03091
    1.5.1.47
      RC01584
    1.5.1.48
      RC03260
    1.5.1.49
      RC00135
    1.5.1.50
      RC03327
    1.5.1.51
      RC00217
      RC01532
    1.5.1.52
      RC00283
    1.5.1.53
      RC00081
    1.5.1.54
      RC00081
    1.5.1.56
      RC03594
    1.5.1.57
      RC03589
    1.5.1.-
      RC00126
      RC00202
      RC00208
      RC02220
  1.5.3 With oxygen as acceptor
    1.5.3.1
      RC00060
      RC00557
    1.5.3.2
      RC00190
      RC00557
    1.5.3.4
      RC00060
      RC00557
    1.5.3.5
      RC00875
      RC03606
      RC03607
    1.5.3.6
      RC00875
      RC03606
      RC03607
    1.5.3.7
      RC00083
    1.5.3.10
      RC00181
    1.5.3.12
      RC01204
    1.5.3.13
      RC00053
      RC00225
    1.5.3.14
      RC00053
      RC00225
    1.5.3.15
      RC00053
      RC00225
    1.5.3.16
      RC00053
      RC00225
    1.5.3.17
      RC00053
      RC00225
    1.5.3.18
      RC00215
      RC00225
    1.5.3.19
      RC00060
      RC00557
    1.5.3.21
      RC00225
      RC00807
    1.5.3.22
      RC02628
    1.5.3.23
      RC00053
    1.5.3.24
      RC00060
    1.5.3.27
      RC00062
    1.5.3.-
      RC00053
      RC01483
  1.5.4 With a disulfide as acceptor
    1.5.4.1
      RC00011
      RC01043
  1.5.5 With a quinone or similar compound as acceptor
    1.5.5.2
      RC00083
    1.5.5.3
      RC00054
  1.5.7 With an iron-sulfur protein as acceptor
    1.5.7.1
      RC00081
    1.5.7.2
      RC02628
    1.5.7.3
      RC00060
      RC00181
  1.5.8 With a flavin or flavoprotein as acceptor
    1.5.8.1
      RC00556
      RC00557
    1.5.8.2
      RC00185
      RC00732
    1.5.8.3
      RC00060
    1.5.8.4
      RC00181
  1.5.98 With other, known, physiological acceptors
    1.5.98.1
      RC00202
    1.5.98.2
      RC01607
    1.5.98.3
      RC02628
  1.5.99 With unknown physiological acceptors
    1.5.99.3
      RC00083
    1.5.99.5
      RC00190
      RC00557
    1.5.99.6
      RC00053
      RC00225
    1.5.99.12
      RC00121
      RC01455
    1.5.99.13
      RC00135
    1.5.99.14
      RC01860
    1.5.99.15
      RC01584
    1.5.99.-
      RC00135
      RC00589
  1.5.- Acting on the CH-NH group of donors
    1.5.-.-
      RC00083
      RC02223
1.6 Acting on NADH or NADPH
  1.6.1 With NAD+ or NADP+ as acceptor
    1.6.1.1
      RC00001
    1.6.1.3
      RC00001
  1.6.3 With oxygen as acceptor
    1.6.3.1
      RC00001
    1.6.3.2
      RC00001
    1.6.3.3
      RC00001
    1.6.3.4
      RC00001
    1.6.3.5
      RC03214
      RC03455
      RC03456
  1.6.5 With a quinone or similar compound as acceptor
    1.6.5.2
      RC00819
    1.6.5.6
      RC00150
    1.6.5.7
      RC01360
    1.6.5.9
      RC00001
    1.6.5.12
      RC01745
    1.6.5.-
      RC02466
  1.6.99 With unknown physiological acceptors
    1.6.99.1
      RC00001
  1.6.- Acting on NADH or NADPH
    1.6.-.-
      RC03019
1.7 Acting on other nitrogenous compounds as donors
  1.7.1 With NAD+ or NADP+ as acceptor
    1.7.1.1
      RC02812
    1.7.1.2
      RC02812
    1.7.1.3
      RC02812
    1.7.1.4
      RC00176
    1.7.1.6
      RC00252
    1.7.1.7
      RC00457
    1.7.1.9
      RC00250
    1.7.1.10
      RC02797
    1.7.1.11
      RC01122
    1.7.1.12
      RC00245
    1.7.1.13
      RC01875
    1.7.1.14
      RC02794
    1.7.1.15
      RC00176
    1.7.1.16
      RC00250
      RC01361
      RC01362
    1.7.1.17
      RC00252
    1.7.1.-
      RC00250
      RC00252
      RC01333
      RC01760
  1.7.2 With a cytochrome as acceptor
    1.7.2.1
      RC00086
    1.7.2.2
      RC00176
    1.7.2.3
      RC00058
    1.7.2.4
      RC02861
    1.7.2.5
      RC02794
    1.7.2.6
      RC00383
    1.7.2.8
      RC02951
    1.7.2.9
      RC03069
  1.7.3 With oxygen as acceptor
    1.7.3.1
      RC00384
      RC02822
      RC03154
    1.7.3.2
      RC01011
    1.7.3.3
      RC02107
      RC02551
    1.7.3.5
      RC00564
    1.7.3.6
      RC00086
      RC00383
      RC03069
    1.7.3.-
      RC00564
  1.7.7 With an iron-sulfur protein as acceptor
    1.7.7.1
      RC00176
    1.7.7.2
      RC02812
  1.7.99 With unknown physiological acceptors
    1.7.99.1
      RC02797
    1.7.99.-
      RC02812
1.8 Acting on a sulfur group of donors
  1.8.1 With NAD+ or NADP+ as acceptor
    1.8.1.2
      RC00065
    1.8.1.4
      RC00583
